A biochemical reaction

Equation
Oxygen + 2 Glutathione <=> Glutathione disulfide + Hydrogen peroxide

Compounds
* Oxygen (C00007, O2)
* Hydrogen peroxide (C00027, H2O2)
* Glutathione (C00051, C10H17N3O6S)
* Glutathione disulfide (C00127, C20H32N6O12S2)

Substrate-product pairs
* Glutathione / Glutathione disulfide (RC00011)
* Oxygen / Hydrogen peroxide (RC02755)

Pathways
* Glutathione metabolism (map00480)
* Metabolic pathways (map01100)

Name of this reaction: glutathione:oxygen oxidoreductase
KEGG reaction R00120

Enzymes
* glutathione oxidase (EC 1.8.3.3)

Cross-references
* RHEA: 24115
